intybin
Rattus norvegicus, Comparative Toxicogenomics Database, MeSH C001458

Intybin results in increased secretion of protein:
- Bdnf, Ngf, Ntf3 (PMID 28011163)

Intybin results in decreased activity of protein:
- Ache (PMID 28011163)

Intybin results in increased expression of mRNA:
- Ngf (PMID 28011163)

Interactions in context:
- intybin inhibits the reaction [Scopolamine results in increased expression of BAX protein] (PMID 27346436)
- intybin inhibits the reaction [Scopolamine results in decreased expression of BCL2 protein] (PMID 27346436)
- intybin inhibits the reaction [Scopolamine results in increased cleavage of CASP3 protein] (PMID 27346436)
- intybin inhibits the reaction [Scopolamine results in decreased activity of CAT protein] (PMID 27346436)
- intybin inhibits the reaction [Scopolamine results in decreased expression of NFE2L2 protein] (PMID 27346436)
- intybin inhibits the reaction [Scopolamine results in decreased secretion of NGF protein] (PMID 27346436)

Effects on cell and tissue processes:
- intybin inhibits the reaction [Scopolamine results in increased apoptotic process], in Neuroglia, Cell Line, Tumor (PMID 27346436)
- intybin affects calcium ion transmembrane transport, in Neuroglia, Cell Line, Tumor (PMID 28011163)
- [intybin affects calcium ion transmembrane transport] which results in increased import of Calcium, in Neuroglia, Cell Line, Tumor (PMID 28011163)
- intybin inhibits the reaction [Scopolamine results in decreased cellular metabolic process], in Neuroglia, Cell Line, Tumor (PMID 27346436)
- intybin inhibits the reaction [Scopolamine results in decreased glutathione peroxidase activity], in Neuroglia, Cell Line, Tumor (PMID 27346436)
- intybin inhibits the reaction [[Scopolamine results in increased reactive oxygen species metabolic process] which results in increased abundance of Reactive Oxygen Species], in Neuroglia, Cell Line, Tumor (PMID 27346436)
- intybin inhibits the reaction [Scopolamine affects regulation of mitochondrial membrane potential], in Neuroglia, Cell Line, Tumor, Mitochondria (PMID 27346436)
- intybin inhibits the reaction [Scopolamine results in increased release of cytochrome c from mitochondria], in Neuroglia, Cell Line, Tumor, Mitochondria (PMID 27346436)
- intybin inhibits the reaction [Scopolamine results in decreased superoxide dismutase activity], in Neuroglia, Cell Line, Tumor (PMID 27346436)
